Pathway figure: ErbB-2 Downstream Targets to Promote PCa Tumorigenicity
Paper: ErbB-2 Signaling in Advanced Prostate Cancer Progression and Potential Therapy. Dannah Miller, et al. Endocr Relat Cancer. ;26(4):R195-R209. PMC6628717, F3
Text mining of the figure suggests these Homo sapiens genes: GRB2, PTEN, AR
Text mining of the figure suggests these Mus musculus genes: Grb2, ras, Pten, Ar

Caption: ErbB-2 can regulate numerous signaling pathways in the cell to positively influence cell survival, migration and proliferation. ErbB-2 tyrosine phosphorylation of Y703 or Y845 can activate STATs, which promote AR nuclear translocation and transcription of survival and proliferative genes. ErbB-2 can also activate the Ras-Raf-MEK-ERK pathway upon Y1139 or Y1221/Y1222 phosphorylation to promote proliferation and migration via Grb2 or Shc, respectively. Additionally, ErbB-2 Y920 phosphorylation can induce phosphorylation of PI3K to promote AKT activation via phosphorylation of PIP2 to PIP3 to enhance PCa proliferation and survival. The PI3K/AKT pathway can be inhibited by both PTEN and cPAcP.
